Pathway figure: Signaling pathways and cross talk, regulated by E-cadherin
Paper: PMC6916690
Candidate Homo sapiens genes, from OCR of the figure and alias matching: CDH1, EGFR, RAC1, RHOA, MTOR, TNF, ELK1
